C14:0--phospho-alpha-Kdo-(2->6)-lipid IVA (Vibrio cholerae serogroup O1 El Tor) (cpd46248) in ModelSEED biochemistry

formula C86H154N2O34P3, charge -7, mass 1853.077; SMILES CCCCCCCCCCCCCC(=O)O[C@H](CCCCCCCCCCC)CC(=O)N[C@H]1[C@H](OC[C@H]2O[C@H](OP(=O)([O-])[O-])[C@H](NC(=O)C[C@H](O)CCCCCCCCCCC)[C@@H](OC(=O)C[C@H](O)CCCCCCCCC)[C@@H]2O)O[C@H](CO[C@]2(C(=O)[O-])C[C@@H](OP(=O)([O-])[O-])[C@@H](O)[C@@H]([C@H](O)CO)O2)[C@@H](OP(=O)([O-])[O-])[C@@H]1OC(=O)C[C@H](O)CCCCCCCCC; InChIKey AKQXQXLQEVRFQV-HHWRKXCCSA-G

MetaCyc CPD2G6Z-7

Formed in:
- Myristoyl-ACPs + 4-O-phospho-alpha-Kdo-(2->6)-lipid IVA (Vibrio cholerae serogroup O1 El Tor) <=> ACP + C14:0--phospho-alpha-Kdo-(2->6)-lipid IVA (Vibrio cholerae serogroup O1 El Tor) (rxn58130)
Consumed in:
- C14:0--phospho-alpha-Kdo-(2->6)-lipid IVA (Vibrio cholerae serogroup O1 El Tor) + a (3R)-3-hydroxydodecanoyl-[acp] <=> ACP + phospho-alpha-Kdo-lipid A (Vibrio cholerae serogroup O1 El Tor) (rxn57514)